MNXR206219: reaction in the MetaNetX namespace

Reaction: 2-Oleoylglycerophosphocholine [side 1] = 2-Oleoylglycerophosphocholine [side 2]
Mass and charge balanced. Transport between compartments.
Compounds:
- 2-Oleoylglycerophosphocholine (MNXM1560698; vmhM:pchol2ole_hs), C26H53NO7P, charge 1, SMILES CCCCCCCCC=CCCCCCCCC(=O)OC(CO)COP(=O)(O)OCC[N+](C)(C)C

The same reaction in each source database:
- VMH PCHOL2OLE_HSt1e: 2-Oleoylglycerophosphocholine [extracellular] => 2-Oleoylglycerophosphocholine [cytosol]
